Caption: Axon-Schwann cell (SC) interactions in health and disease. In the healthy peripheral nervous system (PNS) (left), myelinating and non-myelinating SC support axonal function by providing physical/electrical insulation in the form of myelin as well as metabolic support. One possible mechanism may involve the detection of axonal activity by neurotransmitter receptors (NR) on SC, followed by intracellular signaling and activation of glucose metabolism. Lactate, a by-product of glycolysis can be an important source of energy for both SC and axons and is shuttled by monocarboxylate transporters (MCT). Axon-glia interactions likely contribute to the maintenance of normal sensorimotor function and transport of molecules and organelles along the axon. In the diseased PNS (right), disruption of SC-axon metabolic interactions may be both a cause and a consequence of pathology. For example, in diabetes ①, high levels of glucose lead to activation of the polyol pathway, mitochondrial dysfunction, and oxidative stress, which drive the development of neuropathic symptoms and axon degeneration. Also, experimental models of impaired SC metabolism, such as the LKB1 and TFAM mouse mutants, have demonstrated the effects of abnormal lipid production ② in axonal maintenance, with or without progressive changes to myelin ③. Primary myelin defects are also a driver of axonal loss, as reduced or defective myelin will impair axon impulse conduction and drive the development of neuropathy. Disruption of axon-glia metabolism and communication by any of these pathways can lead to axonal degeneration with abnormal sensory (e.g., paresthesia) and motor (e.g., muscular atrophy) function. Further studies of the SC-axon metabolic relationship are necessary to allow the prevention, early detection, and treatment of pathologies.
Paper: Metabolic Interaction Between Schwann Cells and Axons Under Physiological and Disease Conditions. Filipa Bouçanova, et al. Front Cell Neurosci. 2020;14:148. PMC7274022, F1
Pathway figure: Axon-Schwann cell (SC) interactions in health and disease
